Text mining of the figure suggests these Homo sapiens genes: ULK1, ATG13, ATG101, ATG12, ATG10, ATG5, ATG7, ATG3

Caption: A schematic diagram illustrating the macroautophagy process. ERS can induce autophagy through the AMPK/mTOR and PI3K/AKT/mTOR pathways, leading to the generation of autophagosomes. The autophagosome degrades the internal cellular material upon fusion with the lysosome. This figure is created with BioRender.com. Abbreviations used: AMPK, AMP-activated protein kinase; ERS, endoplasmic reticulum stress; mTOR, mammalian target of rapamycin; PI3K, phosphoinositide3-kinase
Paper: Endoplasmic reticulum stress-mediated apoptosis and autophagy in osteoarthritis: From molecular mechanisms to therapeutic applications. Yifan Lu, et al. Cell Stress Chaperones. 2024 Dec;29(6). PMC11667160, F4
Pathway figure: Schematic diagram illustrating the macroautophagy process
